Organism: Arabidopsis thaliana
Assembly: Heterotetramer

Components:
magnesium(2+) (CHEBI:18420)
MTOPVIB (Type 2 DNA topoisomerase 6 subunit B-like, UniProt Q5Q0E6)
SPO11-2 (Meiotic recombination protein SPO11-2, UniProt Q9M4A1)
SPO11-1 (Meiotic recombination protein SPO11-1, UniProt Q9M4A2)

EC: 5.6.2.2
Evidence: biological system reconstruction evidence based on inference from background scientific knowledge used in manual assertion (ECO:0005547)
References: PMID 40181639, PMID 26917764, PMID 19763177, PMID 17965269, PMID 17018031, PMID 26917763

Complex: SPO11 meiotic recombination initiation complex
Complex Portal accession: CPX-26659
Also called: Topoisomerase complex; DNA Topoisomerase IV complex

Catalyzed by SPO11-1/SPO11-2, the complex mediates DNA cleavage to generate double-strand breaks (DSBs) to initiate meiotic recombination. Complex promotes the relaxation of negative and positive supercoiled DNA and DNA decatenation through cleavage and ligation cycles. Complex promotes relaxation of negative and positive supercoiled DNA and DNA decatenation through cleavage and ligation cycles.

Properties: It is thought that SPO11-1 and SPO11-2 play largely overlapping roles, with both required for the initiation of DSBs via active sites Tyr-103 in SPO11-1 and Tyr-104 in SPO11-2. MTOPVIB is key to the formation of the SPO11-1/SPO11-2 heterodimer and its transducer domain is thought to interact directly with the SPO11-1 and SPO11-2's N-terminal winged-helix domains (WHD).

Gene Ontology: meiotic DNA double-strand break formation (GO:0042138); DNA topoisomerase type II (double strand cut, ATP-hydrolyzing) activity (GO:0003918); chromosome (GO:0005694); DNA topoisomerase type II (double strand cut, ATP-hydrolyzing) complex (GO:0009330)